Relations of Homo sapiens CIDEA in Comparative Toxicogenomics Database, through Pathway Commons
Gene-to-gene relations here were derived automatically, often by joining two papers through a shared chemical. They need not mean that one gene acts on the other.

CIDEA has its expression controlled by INS [PMID 31596606]; TF [PMID 34323617].
CIDEA has its state changed by CES1 [PMID 18033804, 18499340].
CIDEA is affected by (R)-pantothenic acid [PMID 34323617]; 3-isobutyl-1-methyl-7H-xanthine [PMID 31596606, 34323617]; 5-aza-2'-deoxycytidine [PMID 18033804]; 8-Br-cAMP [PMID 22079614]; Arsenic [PMID 19962721]; Arsenic Trioxide [PMID 17530438]; CGP 52608 [PMID 28238834]; Lactic Acid [PMID 30851411]; Rosiglitazone [PMID 31596606]; Thyroxine [PMID 34323617]; aflatoxin B1 [PMID 27153756, 30157460]; arsenite(3-) [PMID 23974009]; benzo[a]pyrene [PMID 21839799, 22316170, 27901495]; biotin [PMID 34323617]; biphenyl-4-amine [PMID 24857880]; boron molecular entity [PMID 30684454]; delphinidin [PMID 19182879]; dexamethasone [PMID 19853017, 20032058, 31596606, 34323617, 34464682]; fluoride salt [PMID 19962721]; isotretinoin [PMID 20436886]; nickel atom [PMID 24768652]; paraquat [PMID 18836921]; perfluorononanoic acid [PMID 25812627]; perfluorooctanoic acid [PMID 19162173, 25812627]; sodium arsenite [PMID 29301061].
CIDEA is affected by tolcapone [PMID 29688484].
CIDEA is in a complex with RORA; SP1; SP3.